# RoxR (roxR, PA4493)

Organism: Pseudomonas aeruginosa PAO1
Location: Cytoplasmic
General function: phosphorelay signal transduction system
Specific function: phosphorelay response regulator activity, transcription regulatory region DNA binding, DNA binding, sequence-specific DNA binding

## Gene Ontology
Function: phosphorelay response regulator activity; transcription regulatory region DNA binding; DNA binding; sequence-specific DNA binding
Process: phosphorelay signal transduction system